MNXR165418: mannuronate reductase

Reaction: D-mannonate + NADP(+) = H(+) + D-mannuronate + NADPH
Mass and charge balanced.
Compounds:
- D-mannonate (MNXM1045; chebi:17767), C6H11O7, charge -1, SMILES O=C([O-])[C@@H](O)[C@@H](O)[C@H](O)[C@H](O)CO
- NADP(+) (MNXM5; chebi:58349), C21H25N7O17P3, charge -3, SMILES NC(=O)C1=CC=C[N+]([C@@H]2O[C@H](COP(=O)([O-])OP(=O)([O-])OC[C@H]3O[C@@H](N4C=NC5=C4N=CN=C5N)[C@H](OP(=O)([O-])[O-])[C@@H]3O)[C@@H](O)[C@H]2O)=C1
- H(+) (MNXM1; mnx:PROTON), H, charge 1, SMILES [H+]
- D-mannuronate (MNXM726851; chebi:30624), C6H9O7, charge -1, SMILES O=C[C@@H](O)[C@@H](O)[C@H](O)[C@H](O)C(=O)[O-]
- NADPH (MNXM738702; chebi:57783), C21H26N7O17P3, charge -4, SMILES NC(=O)C1=CN([C@@H]2O[C@H](COP(=O)([O-])OP(=O)([O-])OC[C@H]3O[C@@H](N4C=NC5=C4N=CN=C5N)[C@H](OP(=O)([O-])[O-])[C@@H]3O)[C@@H](O)[C@H]2O)C=CC1
EC numbers: 1.1.1.131 (mannuronate reductase)

The same reaction in each source database:
- Rhea 10636: D-mannonate + NADP(+) = D-mannuronate + NADPH + H(+)
